sodium arsenite (part 60 of 66)
Homo sapiens, Comparative Toxicogenomics Database, MeSH C017947

- sodium arsenite inhibits the reaction [IFNG protein results in increased peptide antigen assembly with MHC class II protein complex], in Neuroglia, Cell Line, Tumor (PMID 30021835)
- sodium arsenite results in decreased peptidyl-arginine N-methylation, in HeLa Cells (PMID 24205981)
- sodium arsenite results in decreased peptidyl-threonine autophosphorylation, in HEK293 Cells (PMID 24942733)
- [sodium arsenite results in decreased peptidyl-threonine autophosphorylation] which results in decreased phosphorylation of LRRK2 protein, in HEK293 Cells (PMID 24942733)
- [sodium arsenite results in increased abundance of Arsenic] which results in decreased phagocytosis, in Neutrophils (PMID 33063558)
- sodium arsenite results in increased phosphatidylserine exposure on apoptotic cell surface, in Hepatocytes, Cell Line (PMID 19536524)
- sodium arsenite results in increased pH reduction, in Bronchi, Epithelial Cells, Cell Line, Extracellular Space (PMID 31170415)
- sodium arsenite results in decreased phytosphingosine biosynthetic process, in Keratinocytes, Cell Line (PMID 29207610)
- sodium arsenite results in increased polysome, in HaCaT Cells (PMID 37061066)
- sodium arsenite affects positive regulation of angiogenesis, in Urinary Tract, Epithelial Cells, Cell Line (PMID 23968725)
- Enalapril inhibits the reaction [sodium arsenite results in increased positive regulation of angiotensin-activated signaling pathway], in Human Umbilical Vein Endothelial Cells (PMID 28973481)
- ERN1 affects the reaction [sodium arsenite results in increased positive regulation of angiotensin-activated signaling pathway], in Human Umbilical Vein Endothelial Cells (PMID 28973481)
- HIF1A affects the reaction [sodium arsenite results in increased positive regulation of angiotensin-activated signaling pathway], in Human Umbilical Vein Endothelial Cells (PMID 28973481)
- sodium arsenite results in increased positive regulation of angiotensin-activated signaling pathway, in Human Umbilical Vein Endothelial Cells (PMID 28973481)
- Valsartan inhibits the reaction [sodium arsenite results in increased positive regulation of angiotensin-activated signaling pathway], in Human Umbilical Vein Endothelial Cells (PMID 28973481)
- XBP1 affects the reaction [sodium arsenite results in increased positive regulation of angiotensin-activated signaling pathway], in Human Umbilical Vein Endothelial Cells (PMID 28973481)
- Ascorbic Acid inhibits the reaction [sodium arsenite results in increased positive regulation of apoptotic DNA fragmentation], in U937 Cells (PMID 25809564)
- Cyclosporine inhibits the reaction [sodium arsenite results in increased positive regulation of apoptotic DNA fragmentation], in U937 Cells (PMID 25809564)
- Dehydroascorbic Acid inhibits the reaction [Ascorbic Acid inhibits the reaction [sodium arsenite results in increased positive regulation of apoptotic DNA fragmentation]], in U937 Cells (PMID 25809564)
- sodium arsenite results in increased positive regulation of apoptotic DNA fragmentation, in Mammary Glands, Human, Cell Line, Tumor (PMID 30460075)
- sodium arsenite results in increased positive regulation of apoptotic DNA fragmentation, in Neuroglia, Cell Line, Tumor (PMID 30460075)
- sodium arsenite results in increased positive regulation of apoptotic DNA fragmentation, in A549 Cells (PMID 30460075)
- sodium arsenite results in increased positive regulation of apoptotic DNA fragmentation, in U937 Cells (PMID 25809564)
- 2-(2-amino-3-methoxyphenyl)-4H-1-benzopyran-4-one inhibits the reaction [sodium arsenite results in increased positive regulation of apoptotic process], in HaCaT Cells (PMID 35142421)
- 2-(4-morpholinyl)-8-phenyl-4H-1-benzopyran-4-one promotes the reaction [sodium arsenite affects positive regulation of apoptotic process], in Embryonic Structures, Neural Stem Cells, Cell Line (PMID 23219847)
- 4(2'-aminoethyl)amino-1,8-dimethylimidazo(1,2-a)quinoxaline promotes the reaction [sodium arsenite affects positive regulation of apoptotic process], in Embryonic Structures, Neural Stem Cells, Cell Line (PMID 23219847)
- Acetylcysteine inhibits the reaction [sodium arsenite affects positive regulation of apoptotic process], in Hepatocytes, Cell Line (PMID 19536524)
- Acetylcysteine inhibits the reaction [sodium arsenite affects positive regulation of apoptotic process], in Kidney Tubules, Proximal, Epithelial Cells, Cell Line (PMID 24961358)
- [acetyl-leucyl-glutamyl-histidyl-aspartal results in decreased activity of CASP9 protein] inhibits the reaction [sodium arsenite affects positive regulation of apoptotic process], in Embryonic Structures, Neural Stem Cells, Cell Line (PMID 23219847)
- [Buthionine Sulfoximine results in decreased abundance of Glutathione] promotes the reaction [sodium arsenite affects positive regulation of apoptotic process], in Skin, Cell Line, Tumor (PMID 18328521)
- Chalcone analog inhibits the reaction [sodium arsenite results in increased positive regulation of apoptotic process], in Bronchi, Epithelial Cells, Cell Line, Transformed (PMID 31299238)
- delphinidin promotes the reaction [sodium arsenite results in increased positive regulation of apoptotic process], in Myeloid Progenitor Cells, Cell Line, Tumor (PMID 25954945)
- Ethacrynic Acid promotes the reaction [sodium arsenite affects positive regulation of apoptotic process], in Skin, Cell Line, Tumor (PMID 18328521)
- HTS 466284 inhibits the reaction [sodium arsenite results in increased positive regulation of apoptotic process], in HaCaT Cells (PMID 35142421)
- IGF1 protein inhibits the reaction [sodium arsenite affects positive regulation of apoptotic process], in Embryonic Structures, Neural Stem Cells, Cell Line (PMID 23219847)
- [NCL protein mutant form results in decreased sumoylation of and affects the localization of NCL protein] inhibits the reaction [sodium arsenite results in increased positive regulation of apoptotic process], in Epidermal Cells, Cell Line (PMID 25561743)
- [NFE2L2 protein results in increased positive regulation of stem cell differentiation] inhibits the reaction [sodium arsenite results in increased positive regulation of apoptotic process], in Keratinocytes, Cell Line (PMID 29081891)
- [Polystyrenes results in increased abundance of Microplastics] promotes the reaction [sodium arsenite results in increased positive regulation of apoptotic process], in Hep G2 Cells (PMID 38100851)
- PTTG1 protein inhibits the reaction [sodium arsenite affects positive regulation of apoptotic process], in HCT116 Cells (PMID 16338954)
- pyrazolanthrone inhibits the reaction [sodium arsenite affects positive regulation of apoptotic process], in Embryonic Structures, Neural Stem Cells, Cell Line (PMID 23219847)
- sodium arsenite affects positive regulation of apoptotic process, in Embryonic Structures, Neural Stem Cells, Cell Line (PMID 23219847)
- sodium arsenite affects positive regulation of apoptotic process, in Prostate, Cell Line, Tumor (PMID 24100277)
- sodium arsenite affects positive regulation of apoptotic process, in Skin, Cell Line, Tumor (PMID 18328521)
- sodium arsenite affects positive regulation of apoptotic process, in Hepatocytes, Cell Line (PMID 19536524)
- sodium arsenite affects positive regulation of apoptotic process, in CD4-Positive T-Lymphocytes, Cells, Cultured (PMID 16275621)
- sodium arsenite affects positive regulation of apoptotic process, in HCT116 Cells (PMID 16338954)
- sodium arsenite affects positive regulation of apoptotic process, in Kidney Tubules, Proximal, Epithelial Cells, Cell Line (PMID 24961358)
- [sodium arsenite results in decreased expression of BIRC5] which affects positive regulation of apoptotic process, in Cell Line, Tumor (PMID 16497974)
- [sodium arsenite results in decreased expression of PTTG1 protein] which affects positive regulation of apoptotic process, in HCT116 Cells (PMID 16338954)
- [sodium arsenite results in increased abundance of Arsenic] which results in increased positive regulation of apoptotic process, in Bronchi, Epithelial Cells, Cell Line (PMID 37864286)
- [sodium arsenite results in increased abundance of Reactive Oxygen Species] which affects positive regulation of apoptotic process, in Prostate, Cell Line, Tumor (PMID 24100277)
- [sodium arsenite results in increased chemical synthesis of Reactive Oxygen Species] which affects positive regulation of apoptotic process, in Hepatocytes, Cell Line (PMID 19536524)
- sodium arsenite results in increased positive regulation of apoptotic process, in Keratinocytes, Cell Line, Transformed (PMID 24816914)
- sodium arsenite results in increased positive regulation of apoptotic process, in Lung, Cell Line, Tumor (PMID 24004876)
- sodium arsenite results in increased positive regulation of apoptotic process, in Kidney Tubules, Proximal, Epithelial Cells, Cell Line (PMID 26404762)
- sodium arsenite results in increased positive regulation of apoptotic process, in Liver, Cell Line, Transformed (PMID 28512695)
- sodium arsenite results in increased positive regulation of apoptotic process, in Keratinocytes, Cell Line (PMID 28125038, 29081891)
- sodium arsenite results in increased positive regulation of apoptotic process, in Bronchi, Epithelial Cells, Cell Line, Transformed (PMID 31299238)
- sodium arsenite results in increased positive regulation of apoptotic process, in HaCaT Cells (PMID 35142421)
- sodium arsenite results in increased positive regulation of apoptotic process, in Myeloid Progenitor Cells, Cell Line, Tumor (PMID 25954945)
- sodium arsenite results in increased positive regulation of apoptotic process, in Hep G2 Cells (PMID 38100851)
- sodium arsenite results in increased positive regulation of apoptotic process, in Embryo, Mammalian, Embryonic Stem Cells, Brain, Organoids (PMID 38072110)
- sulforaphane inhibits the reaction [sodium arsenite results in increased positive regulation of apoptotic process], in Bronchi, Epithelial Cells, Cell Line, Transformed (PMID 31299238)
- tetramethylpyrazine inhibits the reaction [sodium arsenite affects positive regulation of apoptotic process], in Kidney Tubules, Proximal, Epithelial Cells, Cell Line (PMID 24961358)
- tetramethylpyrazine inhibits the reaction [sodium arsenite results in increased positive regulation of apoptotic process], in Kidney Tubules, Proximal, Epithelial Cells, Cell Line (PMID 26404762)
- TGFB1 protein promotes the reaction [sodium arsenite results in increased positive regulation of apoptotic process], in HaCaT Cells (PMID 35142421)
- verlukast promotes the reaction [sodium arsenite affects positive regulation of apoptotic process], in Skin, Cell Line, Tumor (PMID 18328521)
- zinc protoporphyrin promotes the reaction [sodium arsenite results in increased positive regulation of apoptotic process], in Kidney Tubules, Proximal, Epithelial Cells, Cell Line (PMID 26404762)
- NFE2L2 protein promotes the reaction [2-tert-butylhydroquinone inhibits the reaction [sodium arsenite results in increased positive regulation of autophagosome assembly]], in Bronchi, Epithelial Cells, Cell Line (PMID 23589329)
- NFE2L2 protein promotes the reaction [sulforaphane inhibits the reaction [sodium arsenite results in increased positive regulation of autophagosome assembly]], in Bronchi, Epithelial Cells, Cell Line (PMID 23589329)
- sodium arsenite results in increased positive regulation of autophagosome assembly, in HEK293 Cells (PMID 23589329)
- sodium arsenite results in increased positive regulation of autophagosome assembly, in Bronchi, Epithelial Cells, Cell Line (PMID 23589329)
- SQSTM1 protein promotes the reaction [sodium arsenite results in increased positive regulation of autophagosome assembly], in Bronchi, Epithelial Cells, Cell Line (PMID 23589329)
- sulforaphane inhibits the reaction [sodium arsenite results in increased positive regulation of autophagosome assembly], in Bronchi, Epithelial Cells, Cell Line (PMID 23589329)
- bafilomycin A1 inhibits the reaction [sodium arsenite results in increased positive regulation of autophagosome maturation], in Human Umbilical Vein Endothelial Cells, Cell Line (PMID 38678786)
- NFE2L2 protein promotes the reaction [2-tert-butylhydroquinone inhibits the reaction [sodium arsenite results in decreased positive regulation of autophagosome maturation]], in Bronchi, Epithelial Cells, Cell Line (PMID 23589329)
- NFE2L2 protein promotes the reaction [sulforaphane inhibits the reaction [sodium arsenite results in decreased positive regulation of autophagosome maturation]], in Bronchi, Epithelial Cells, Cell Line (PMID 23589329)
- sodium arsenite results in decreased positive regulation of autophagosome maturation, in Bronchi, Epithelial Cells, Cell Line (PMID 23589329)
- sodium arsenite results in increased positive regulation of autophagosome maturation, in Human Umbilical Vein Endothelial Cells, Cell Line (PMID 38678786)
- SQSTM1 protein promotes the reaction [sodium arsenite results in decreased positive regulation of autophagosome maturation], in Bronchi, Epithelial Cells, Cell Line (PMID 23589329)
- Acetylcysteine inhibits the reaction [sodium arsenite affects positive regulation of autophagy], in Kidney Tubules, Proximal, Epithelial Cells, Cell Line (PMID 24961358)
- [lead acetate co-treated with sodium arsenite] results in increased positive regulation of autophagy, in Embryo, Mammalian, Embryonic Stem Cells, Brain, Organoids (PMID 38072110)
- sodium arsenite affects positive regulation of autophagy, in Prostate, Cell Line, Tumor (PMID 24100277)
- sodium arsenite affects positive regulation of autophagy, in Kidney Tubules, Proximal, Epithelial Cells, Cell Line (PMID 24961358)
- [sodium arsenite results in increased abundance of Reactive Oxygen Species] which affects positive regulation of autophagy, in Prostate, Cell Line, Tumor (PMID 24100277)
- tetramethylpyrazine inhibits the reaction [sodium arsenite affects positive regulation of autophagy], in Kidney Tubules, Proximal, Epithelial Cells, Cell Line (PMID 24961358)
- Matrines inhibits the reaction [sodium arsenite results in increased positive regulation of cell cycle phase transition], in Ureter, Epithelial Cells, Cell Line, Transformed (PMID 39201564)
- sodium arsenite results in increased positive regulation of cell cycle phase transition, in Ureter, Epithelial Cells, Cell Line, Transformed (PMID 39201564)
- 3-methyladenine inhibits the reaction [sodium arsenite affects positive regulation of cell death], in Prostate, Cell Line, Tumor (PMID 24100277)
- Drugs, Chinese Herbal inhibits the reaction [sodium arsenite results in increased positive regulation of cell death], in Hep G2 Cells (PMID 28757890)
- F2RL2 protein inhibits the reaction [sodium arsenite results in increased positive regulation of cell death], in Embryo, Mammalian, Brain, Neural Stem Cells, Cell Line (PMID 37939567)
- [HRAS protein mutant form results in increased susceptibility to sodium arsenite] which affects positive regulation of cell death, in Urinary Bladder, Epithelium, Cells, Cultured (PMID 25199681)
- necrostatin-1 inhibits the reaction [sodium arsenite affects positive regulation of cell death], in Prostate, Cell Line, Tumor (PMID 24100277)
- NFE2L2 protein inhibits the reaction [sodium arsenite results in increased positive regulation of cell death], in Bronchi, Epithelial Cells, Cell Line, Transformed (PMID 27774770)
- PANX2 protein promotes the reaction [sodium arsenite results in increased positive regulation of cell death], in Embryo, Mammalian, Brain, Neural Stem Cells, Cell Line (PMID 37939567)
- Quercetin inhibits the reaction [sodium arsenite affects positive regulation of cell death], in MCF-7 Cells (PMID 17931660)
- sodium arsenite affects positive regulation of cell death, in Breast, Cell Line, Tumor (PMID 17931660, 22199297)
- sodium arsenite affects positive regulation of cell death, in MCF-7 Cells (PMID 17931660, 22199297)
- sodium arsenite affects positive regulation of cell death, in Brain, Cell Line, Tumor (PMID 22199297)
- sodium arsenite affects positive regulation of cell death, in Dental Papilla, Stem Cells, Cells, Cultured (PMID 22199297)
- sodium arsenite affects positive regulation of cell death, in Muscles, Cells, Cultured (PMID 22199297)
- sodium arsenite affects positive regulation of cell death, in Fetus, Lung, Fibroblasts, Cell Line (PMID 22199297)
- sodium arsenite affects positive regulation of cell death, in Monocytes (PMID 15710175)
- sodium arsenite results in increased positive regulation of cell death, in Foreskin, Fibroblasts, Cells, Cultured (PMID 25493608)
- sodium arsenite results in increased positive regulation of cell death, in Lung, Epithelial Cells, Cell Line (PMID 25524072)
- sodium arsenite results in increased positive regulation of cell death, in HEK293 Cells (PMID 24391030, 28125064)
- sodium arsenite results in increased positive regulation of cell death, in Keratinocytes, Cell Line (PMID 23681673)
- sodium arsenite results in increased positive regulation of cell death, in Bronchi, Epithelial Cells, Cell Line, Transformed (PMID 27774770)
- sodium arsenite results in increased positive regulation of cell death, in Hep G2 Cells (PMID 28757890)
- sodium arsenite results in increased positive regulation of cell death, in Embryo, Mammalian, Brain, Neural Stem Cells, Cell Line (PMID 37939567)
- SPDL1 protein inhibits the reaction [sodium arsenite results in increased positive regulation of cell death], in HEK293 Cells (PMID 24391030)
- sodium arsenite affects positive regulation of cell differentiation, in HL-60 Cells (PMID 3180082)
- Glucose promotes the reaction [sodium arsenite results in increased positive regulation of cell-matrix adhesion], in Megakaryocytes, Cell Line (PMID 28264687)
- sodium arsenite results in increased positive regulation of cell-matrix adhesion, in Megakaryocytes, Cell Line (PMID 28264687)
- 4-(6-bromo-1,3-benzodioxol-5-yl)-3a,4,5,9b-3H-cyclopenta(c)quinoline inhibits the reaction [sodium arsenite results in increased positive regulation of cell migration], in Mammary Glands, Human, Cell Line, Tumor (PMID 32197950)
- [Benzo(a)pyrene co-treated with sodium arsenite] results in increased positive regulation of cell migration, in MDA-MB-231 Cells (PMID 38602648)
- EPAS1 protein affects the reaction [sodium arsenite promotes the reaction [Benzo(a)pyrene affects positive regulation of cell migration]], in Bronchi, Epithelial Cells, Cell Line (PMID 23333640)
- EPAS1 protein promotes the reaction [sodium arsenite results in increased positive regulation of cell migration], in Hepatocytes, Cell Line, Transformed (PMID 26735578)
- Letrozole inhibits the reaction [sodium arsenite results in increased positive regulation of cell migration], in Mammary Glands, Human, Cell Line, Tumor (PMID 32197950)
- LRP6 mRNA alternative form promotes the reaction [sodium arsenite results in increased positive regulation of cell migration], in HaCaT Cells (PMID 29216394)
- MALAT1 mRNA promotes the reaction [sodium arsenite results in increased positive regulation of cell migration], in Hepatocytes, Cell Line, Transformed (PMID 26735578)
- MIR191 mRNA promotes the reaction [sodium arsenite results in increased positive regulation of cell migration], in Liver, Epithelial Cells, Cell Line (PMID 29277653)
- MIR21 mRNA promotes the reaction [STAT3 protein promotes the reaction [sodium arsenite results in increased positive regulation of cell migration]], in HeLa Cells (PMID 26101800)
- MIR455 mRNA inhibits the reaction [sodium arsenite results in increased positive regulation of cell migration], in HaCaT Cells (PMID 29216394)
- NFE2L2 gene mutant form inhibits the reaction [sodium arsenite results in increased positive regulation of cell migration], in Lung, Epithelial Cells, Cell Line (PMID 32682831)
- sodium arsenite promotes the reaction [Benzo(a)pyrene affects positive regulation of cell migration], in Bronchi, Epithelial Cells, Cell Line (PMID 23333640)
- sodium arsenite results in increased positive regulation of cell migration, in HEK293 Cells (PMID 26008221)
- sodium arsenite results in increased positive regulation of cell migration, in Prostate, Epithelial Cells, Cell Line, Transformed (PMID 27908234)
- sodium arsenite results in increased positive regulation of cell migration, in Bronchi, Epithelial Cells, Cell Line (PMID 27459794, 28972549)
- sodium arsenite results in increased positive regulation of cell migration, in Liver, Epithelial Cells, Cell Line (PMID 29277653)
- sodium arsenite results in increased positive regulation of cell migration, in Mammary Glands, Human, Cell Line, Tumor (PMID 32197950)
- sodium arsenite results in increased positive regulation of cell migration, in Lung, Epithelial Cells, Cell Line (PMID 32599262, 32682831)
- sodium arsenite results in increased positive regulation of cell migration, in HaCaT Cells (PMID 29216394, 39675544)
- sodium arsenite results in increased positive regulation of cell migration, in HeLa Cells (PMID 26101800)
- sodium arsenite results in increased positive regulation of cell migration, in Breast, Epithelial Cells, Cell Line (PMID 37269932)
- sodium arsenite results in increased positive regulation of cell migration, in Ureter, Epithelial Cells, Cell Line, Transformed (PMID 39201564)
- SOX9 promotes the reaction [sodium arsenite results in increased positive regulation of cell migration], in Lung, Epithelial Cells, Cell Line (PMID 32682831)
- STAT3 protein promotes the reaction [sodium arsenite results in increased positive regulation of cell migration], in HeLa Cells (PMID 26101800)
- YTHDF2 protein promotes the reaction [sodium arsenite results in increased positive regulation of cell migration], in HaCaT Cells (PMID 39675544)
- 4-(6-bromo-1,3-benzodioxol-5-yl)-3a,4,5,9b-3H-cyclopenta(c)quinoline inhibits the reaction [sodium arsenite results in increased positive regulation of cell population proliferation], in Mammary Glands, Human, Cell Line, Tumor (PMID 32197950)
- caffeic acid phenethyl ester inhibits the reaction [sodium arsenite results in increased positive regulation of cell population proliferation], in Bone and Bones, Mesenchymal Stem Cells, Cell Line, Tumor (PMID 22692362)
- CGP 77675 inhibits the reaction [sodium arsenite results in increased positive regulation of cell population proliferation], in Mammary Glands, Human, Cell Line, Tumor (PMID 32197950)
- CYBB protein promotes the reaction [sodium arsenite results in increased positive regulation of cell population proliferation], in Myeloid Cells, Cell Line, Tumor (PMID 25446860)
- Decitabine inhibits the reaction [sodium arsenite results in increased positive regulation of cell population proliferation], in HaCaT Cells, Cell Line, Transformed (PMID 26409248)
- diphenyleneiodonium inhibits the reaction [sodium arsenite results in increased positive regulation of cell population proliferation], in Myeloid Cells, Cell Line, Tumor (PMID 25446860)
- diphenyleneiodonium inhibits the reaction [sodium arsenite results in increased positive regulation of cell population proliferation], in Keratinocytes, Cell Line, Transformed (PMID 25446860)
- EPAS1 protein promotes the reaction [sodium arsenite results in increased positive regulation of cell population proliferation], in Hepatocytes, Cell Line, Transformed (PMID 26735578)
- Fulvestrant inhibits the reaction [sodium arsenite results in increased positive regulation of cell population proliferation], in Lung, Cell Line, Tumor (PMID 27071941)
- HIF1A protein promotes the reaction [sodium arsenite results in increased positive regulation of cell population proliferation], in Liver, Hepatocytes, Cell Line, Tumor (PMID 27286880)
- [HRAS protein mutant form results in increased susceptibility to sodium arsenite] which affects positive regulation of cell population proliferation, in Urinary Bladder, Epithelium, Cells, Cultured (PMID 25199681)
- Letrozole inhibits the reaction [sodium arsenite results in increased positive regulation of cell population proliferation], in Mammary Glands, Human, Cell Line, Tumor (PMID 32197950)
- LRP6 mRNA alternative form promotes the reaction [sodium arsenite results in increased positive regulation of cell population proliferation], in HaCaT Cells (PMID 29216394)
- MALAT1 mRNA promotes the reaction [sodium arsenite results in increased positive regulation of cell population proliferation], in Hepatocytes, Cell Line, Transformed (PMID 26735578)
- METTL3 protein promotes the reaction [[sodium arsenite co-treated with Benzo(a)pyrene] results in increased positive regulation of cell population proliferation], in Lung, Bronchi, Epithelial Cells, Cell Line (PMID 37972769)
- MIR191 mRNA promotes the reaction [sodium arsenite results in increased positive regulation of cell population proliferation], in Liver, Epithelial Cells, Cell Line (PMID 29277653)
- MIR21 mRNA promotes the reaction [STAT3 protein promotes the reaction [sodium arsenite results in increased positive regulation of cell population proliferation]], in HeLa Cells (PMID 26101800)
- MIR455 mRNA inhibits the reaction [sodium arsenite results in increased positive regulation of cell population proliferation], in HaCaT Cells (PMID 29216394)
- NFE2L2 gene mutant form inhibits the reaction [sodium arsenite results in increased positive regulation of cell population proliferation], in Lung, Epithelial Cells, Cell Line (PMID 32682831)
- NFE2L2 gene SNP affects the reaction [sodium arsenite results in decreased positive regulation of cell population proliferation], in Lymphoid Progenitor Cells, Cell Line (PMID 26039680)
- NFE2L2 protein affects the reaction [sodium arsenite results in increased positive regulation of cell population proliferation], in Bronchi, Epithelial Cells, Cell Line, Transformed (PMID 33261869)
- NFE2L2 protein promotes the reaction [sodium arsenite results in increased positive regulation of cell population proliferation], in Liver, Hepatocytes, Cell Line, Tumor (PMID 27286880)
- NQO1 protein affects the reaction [sodium arsenite results in increased positive regulation of cell population proliferation], in Bronchi, Epithelial Cells, Cell Line, Transformed (PMID 33261869)
- sodium arsenite affects positive regulation of cell population proliferation, in Keratinocytes, Cells, Cultured (PMID 23549458)
- sodium arsenite affects positive regulation of cell population proliferation, in Embryonic Structures, Lung, Fibroblasts, Cell Line (PMID 17479414)
- sodium arsenite affects positive regulation of cell population proliferation, in Epidermis, Keratinocytes, Cells, Cultured (PMID 16054901)
- sodium arsenite results in decreased positive regulation of cell population proliferation, in Lymphoid Progenitor Cells, Cell Line (PMID 26039680)
- sodium arsenite results in decreased positive regulation of cell population proliferation, in Lung, Fibroblasts, Cell Line (PMID 28237621)
- [sodium arsenite results in increased phosphorylation of SRC protein] which results in increased positive regulation of cell population proliferation, in Mammary Glands, Human, Cell Line, Tumor (PMID 32197950)
- sodium arsenite results in increased positive regulation of cell population proliferation, in Myeloid Cells, Cell Line, Tumor (PMID 25446860)
- sodium arsenite results in increased positive regulation of cell population proliferation, in Keratinocytes, Cell Line, Transformed (PMID 25446860)
- sodium arsenite results in increased positive regulation of cell population proliferation, in HEK293 Cells (PMID 26008221)
- sodium arsenite results in increased positive regulation of cell population proliferation, in Lung, Cell Line, Tumor (PMID 27071941)
- sodium arsenite results in increased positive regulation of cell population proliferation, in Bone and Bones, Mesenchymal Stem Cells, Cell Line, Tumor (PMID 22692362)
- sodium arsenite results in increased positive regulation of cell population proliferation, in Prostate, Epithelial Cells, Cell Line, Transformed (PMID 27908234)
- sodium arsenite results in increased positive regulation of cell population proliferation, in Prostate, Epithelial Cells, Cell Line, Transformed, Heterografts (PMID 27908234)
- sodium arsenite results in increased positive regulation of cell population proliferation, in Bronchi, Epithelial Cells, Cell Line (PMID 27459794, 28972549)
- sodium arsenite results in increased positive regulation of cell population proliferation, in Liver, Epithelial Cells, Cell Line (PMID 29277653)
- sodium arsenite results in increased positive regulation of cell population proliferation, in Mammary Glands, Human, Cell Line, Tumor (PMID 32197950)
- sodium arsenite results in increased positive regulation of cell population proliferation, in Lung, Epithelial Cells, Cell Line (PMID 32682831)
- sodium arsenite results in increased positive regulation of cell population proliferation, in Bronchi, Epithelial Cells, Cell Line, Transformed (PMID 33261869)
- sodium arsenite results in increased positive regulation of cell population proliferation, in HaCaT Cells (PMID 29216394, 39675544)
- sodium arsenite results in increased positive regulation of cell population proliferation, in Liver, Hepatocytes, Cell Line, Tumor (PMID 27286880)
- sodium arsenite results in increased positive regulation of cell population proliferation, in Hepatocytes, Cell Line, Transformed (PMID 26735578)
- sodium arsenite results in increased positive regulation of cell population proliferation, in HaCaT Cells, Cell Line, Transformed (PMID 26409248)
- sodium arsenite results in increased positive regulation of cell population proliferation, in HeLa Cells (PMID 26101800)
- sodium arsenite results in increased positive regulation of cell population proliferation, in Breast, Mammary Glands, Human, Cell Line, Tumor (PMID 37269932)
- sodium arsenite results in increased positive regulation of cell population proliferation, in Breast, Epithelial Cells, Cell Line (PMID 37269932)
